Nutritional regulation of clock proteins via PTMs
Post‐Translational Modifications in Animal Circadian Clocks. Xianhui Liu, et al. Adv Sci (Weinh). 2026 Mar;13(16). PMC13042505, F9

Nutritional regulation of clock proteins via PTMs. Nutrition regulates the PTMs of mammalian and Drosophila clock proteins through nutrient‐sensitive pathways and metabolic sensors, including GSK3β/SGG, AMPK, PKCγ, OGT, SIRT1, and ZDHHC5. Created with Biorender.com

Possible Drosophila melanogaster genes, matched automatically to the figure's text: mTor, Sirt1, cry, per, tim
Possible Homo sapiens genes, matched automatically to the figure's text: MTOR, GSK3B, OGT, SIRT1, ZDHHC5, BMAL1, CLOCK
